Organism: Arabidopsis thaliana
Source: AraCyc PMN 17

Reactions in order:
1. L-lysine + 2-oxoglutarate + NADPH + H+ => H2O + NADP+ + L-saccharopine (EC 1.5.1.8)
   enzyme: lysine-ketoglutarate reductase, encoded by AT4G33150
2. L-saccharopine + H2O + NAD+ => L-glutamate + (S)-2-amino-6-oxohexanoate + NADH + H+ (EC 1.5.1.9)
   enzyme: saccharopine dehydrogenase, encoded by AT4G33150
3. H2O + (S)-2-amino-6-oxohexanoate + NAD+ => 2 H+ + L-2-aminoadipate + NADH (EC 1.2.1.31)
   no enzyme is linked to this step in the database
4. L-2-aminoadipate + 2-oxoglutarate <=> L-glutamate + 2-oxoadipate (EC 2.6.1.39)
   no enzyme is linked to this step in the database
5. 2-oxoadipate + NAD+ + coenzyme A => CO2 + NADH + glutaryl-CoA (EC 1.2.1.105)
   no enzyme is linked to this step in the database
6. glutaryl-CoA + phosphate + ADP => coenzyme A + glutarate + ATP (EC 6.2.1)
   no enzyme is linked to this step in the database
7. glutarate + an oxidized electron acceptor => (E)-glutaconate + a reduced electron acceptor (EC 1.3)
   no enzyme is linked to this step in the database
8. (E)-glutaconate + H2O => (R)-2-hydroxyglutarate (EC 4.2.1)
   no enzyme is linked to this step in the database
9. (R)-2-hydroxyglutarate + an oxidized electron acceptor => 2-oxoglutarate + a reduced electron acceptor (EC 1.1.99.39)
   no enzyme is linked to this step in the database

Genes (2): AT4G33150, D2HGDH

The pathway described above is: lysine degradation III

Identifier: PWYQT-1
Pathway class: L-lysine Degradation
References: PMID 20501910, 23718121, 19586914, 24561575, 21296880

Summary:
This pathway shares beginning steps with lysine degradation II up to the molecule glutaryl-CoA. In lysine degradation II crotonyl-CoA is subsequently generated from (E)-glutaconyl-CoA by enzyme EC 4.1.1.70. However, no such enzyme is known from plants. Recent studies in Arabidopsis instead showed that degradation of lysine leads to the generation of D-2-hydroxyglutarate [PMID 23718121, 20501910, 24561575], which was subsequently converted to 2-oxoglutarate (shown in this pathway) by a known enzyme D-2-hydroxyglutarate dehydrogenase [PMID 19586914, 21296880]. The pathway starts in the cytosol and requires an unknown mitochondrial membrane transporter. The Arabidopsis mitochondrial D-2-hydroxyglutarate dehydrogenase is stereospecific. It is a homodimer, contains one FAD per monomer [PMID 19586914]. An electron acceptor is needed for the enzyme activity. The purified enzyme had no activity with NAD(P) or cytochrome c [PMID 19586914]. The in-vivo electron acceptor is the ETF-ETFQO complex located at the mitochondrial inner membrane which then pass the electron onto the respiratory chain. The product 2-oxoglutarate enters the TCA cycle.
